A human signalling or metabolic network element (an asterisk marks a variant)

Definition
SgG2 -> (CXCL9,CXCL10,CXCL11,CXCL13)

Steps
1. SgG2 (gG) activates (CXCL9,CXCL10,CXCL11,CXCL13).

Perturbants
* K23382 (SgG2)  gG; Simplexvirus envelope glycoprotein G

Genes
* CXCL9; C-X-C motif chemokine ligand 9 (GeneID 4283)
* CXCL10; C-X-C motif chemokine ligand 10 (GeneID 3627)
* CXCL11; C-X-C motif chemokine ligand 11 (GeneID 6373)
* CXCL13; C-X-C motif chemokine ligand 13 (GeneID 10563)

This network is HSV2 SgG2 to CXCR signaling.
KEGG network element N01245, Homo sapiens
Type: Pathogen

Network maps
* Cytokine-cytokine receptor interaction (viruses) (nt06150)

Pathways
* Viral protein interaction with cytokine and cytokine receptor (hsa04061)

Diseases
* Herpes simplex virus infection (H00365)

References
* Viejo-Borbolla A et al. Enhancement of chemokine function as an immunomodulatory strategy employed by human herpesviruses. PLoS Pathog 8:e1002497 (2012) doi:10.1371/journal.ppat.1002497
